MNXR121155: enoyl-CoA hydratase

Reaction: (2E,7Z)-hexadecadienoyl-CoA + H2O = (3S)-hydroxy-(7Z-hexadecenoyl)-CoA
Mass and charge balanced.
Compounds:
- (2E,7Z)-hexadecadienoyl-CoA (MNXM1101973; chebi:87717), C37H58N7O17P3S, charge -4, SMILES CCCCCCCC/C=C\CCC/C=C/C(=O)SCCNC(=O)CCNC(=O)[C@H](O)C(C)(C)COP(=O)([O-])OP(=O)([O-])OC[C@H]1O[C@@H](N2C=NC3=C2N=CN=C3N)[C@H](O)[C@@H]1OP(=O)([O-])[O-]
- H2O (WATER; mnx:WATER), H2O, charge 0, SMILES [H]O[H]
- (3S)-hydroxy-(7Z-hexadecenoyl)-CoA (MNXM729190; chebi:87718), C37H60N7O18P3S, charge -4, SMILES CCCCCCCC/C=C\CCC[C@H](O)CC(=O)SCCNC(=O)CCNC(=O)[C@H](O)C(C)(C)COP(=O)([O-])OP(=O)([O-])OC[C@H]1O[C@@H](N2C=NC3=C2N=CN=C3N)[C@H](O)[C@@H]1OP(=O)([O-])[O-]
EC numbers: 4.2.1.17 (enoyl-CoA hydratase)

The same reaction in each source database:
- MetaCyc RXN-17780: (S)-3-hydroxy-(7Z)-hexadecenoyl-CoA <=> (2E,7Z)-hexadec-2,7-dienoyl-CoA + H2O
- Rhea 47436: (2E,7Z)-hexadecadienoyl-CoA + H2O = (3S)-hydroxy-(7Z-hexadecenoyl)-CoA
- ModelSEED rxn41493: H2O + (2E,7Z)-hexadecenoyl-CoA = (S)-3-hydroxy-(7Z)-hexadecenoyl-CoA
- VMH HMR_3231: Water + Trans,Cis-Hexadeca-2,7-Dienoyl Coenzyme A => (S)-3-Hydroxy-7-Hexadecenoyl Coenzyme A
- VMH HMR_3347: Water + Trans,Cis-Hexadeca-2,7-Dienoyl Coenzyme A => (S)-3-Hydroxy-7-Hexadecenoyl Coenzyme A
